hydrogen to dimethyl sulfoxide electron transfer

Organisms with evidence: Escherichia coli str. K-12 substr. MG1655
Source: MetaCyc

Identifier: PWY0-1577
Synonyms: hydrogen to DMSO electron transfer
Pathway class: Anaerobic Respiration; Electron Transfer Chains
Expected taxonomic range: Bacteria; Archaea

Steps:
1. H+ + a menaquinone + H2 [out] <=> H+ [out] + a menaquinol (EC 1.12.5.1; RXN0-7399)
   enzyme: hydrogen:menaquinone oxidoreductase, gene not recorded
2. a menaquinol + dimethyl sulfoxide [out] => a menaquinone + H2O [out] + dimethyl sulfide [out] (EC 1.8.5.3; DIMESULFREDUCT-RXN)
   enzyme: dimethyl sulfoxide reductase [Escherichia coli], encoded by dmsA (b0894) + dmsB (b0895) + dmsC (b0896); cofactors: a [4Fe-4S] iron-sulfur cluster, bis(guanylyl molybdopterin) cofactor; located in periplasm (sensu Gram-negative Bacteria), inner membrane (sensu Gram-negative Bacteria)

Genes (3): dmsA, dmsB, dmsC
